Iron(II) mycobactin T (cpd15953) in ModelSEED biochemistry

formula C43H71FeN5O10, charge 4, mass 873.0

BiGG fmcbtt

Consumed in:
- Sirohydrochlorin + Iron(II) mycobactin T <=> 4 H+ + Siroheme + mycobactin T (rxn10789)
- Protoporphyrin + Iron(II) mycobactin T <=> Heme + 4 H+ + mycobactin T (rxn10790)
- Iron(II) mycobactin T <=> 2 H+ + Fe+2 + mycobactin T (rxn10798)